Sucralfate
Rattus norvegicus, Comparative Toxicogenomics Database, MeSH D013392

Sucralfate results in increased expression of protein:
- Nos2 (PMID 18573544)

Sucralfate results in decreased expression of protein:
- Sftpd (PMID 18573544)

Interactions in context:
- Sucralfate inhibits the reaction [Indomethacin results in increased expression of EDN1 protein] (PMID 10423059)
- Sucralfate inhibits the reaction [Indomethacin results in decreased expression of IL4 protein] (PMID 10423059)
- S-methylisothiopseudouronium inhibits the reaction [Sucralfate results in increased expression of NOS2 protein] (PMID 18573544)
- S-methylisothiopseudouronium inhibits the reaction [Sucralfate results in decreased expression of SFTPD protein] (PMID 18573544)
